OptFlux repository model iSO783: Alanine and Aspartate Metabolism
Organism: Shewanella oneidensis MR-1
10 reactions and 11 genes.

- L Alanine + H2O + NAD+ → H + Nicotinamide adenine dinucleotide reduced + Ammonium + Pyruvate in the cytosol. L alanine dehydrogenase (EC 1.4.1.1), encoded by SO2304.
- 2 Oxoglutarate + L Alanine ⇌ L Glutamate + Pyruvate in the cytosol. L alanine transaminase (EC 2.6.1.2), no gene assigned.
- 2 Oxoglutarate + L Aspartate ⇌ L Glutamate + Oxaloacetate in the cytosol. aspartate transaminase (EC 2.6.1.1), encoded by SO2406 or SO2350.
- L Alanine ⇌ D Alanine in the cytosol. alanine racemase (EC 5.1.1.1), encoded by SO3916.
- L Alanine + ATP + tRNA Ala HOX → L Alanyl tRNA Ala + AMP + Diphosphate in the cytosol. Alanyl tRNA synthetase (EC 6.1.1.7), encoded by SO3428.
- L Asparagine + H2O → L Aspartate + Ammonium in the cytosol. L asparaginase (EC 3.5.1.1), encoded by SO2115 or SO2421.
- L Aspartate + ATP + L Glutamine + H2O → AMP + L Asparagine + L Glutamate + H + Diphosphate in the cytosol. asparagine synthase glutamine hydrolysing (EC 6.3.5.4), encoded by SO3175 or SO2767.
- L Asparagine + ATP + tRNA Asn HOX → AMP + L Asparaginyl tRNA Asn + Diphosphate in the cytosol. Asparaginyl tRNA synthetase (EC 6.1.1.22), encoded by SO2218.
- L Aspartate + H → beta Alanine + CO2 in the cytosol. aspartate 1 decarboxylase (EC 4.1.1.11), no gene assigned.
- L Aspartate + ATP + tRNA Asp HOX → AMP + L Aspartyl tRNA Asp + Diphosphate in the cytosol. Aspartyl tRNA synthetase (EC 6.1.1.12), encoded by SO2433.

Genes: SO2304, SO3916, SO3428, SO2115, SO2421, SO3175, SO2767, SO2218, SO2406, SO2350, SO2433